A lipid-related gene of Homo sapiens (LIPID MAPS Proteome Database).

EC Number: 2.4.1.150
Summary: This gene encodes the enzyme responsible for formation of the blood group I antigen. The i and I antigens are distinguished by linear and branched poly-N-acetyllactosaminoglycans, respectively. The encoded protein is the I-branching enzyme, a beta-1,6-N-acetylglucosaminyltransferase responsible for the conversion of fetal i antigen to adult I antigen in erythrocytes during embryonic development. Mutations in this gene have been associated with adult i blood group phenotype. Alternatively spliced transcript variants encoding different isoforms have been described. [provided by RefSeq, Jul 2008]
Catalytic Activity: UDP-N-acetyl-D-glucosamine + beta-D- galactosyl-1,4-N-acetyl-D-glucosaminyl-R = UDP + N-acetyl-beta-D- glucosaminyl-1,6-beta-D-galactosyl-1,4-N-acetyl-D-glucosaminyl-R.
Function: Branching enzyme that converts linear into branched poly-N-acetyllactosaminoglycans. Introduces the blood group I antigen during embryonic development. It is closely associated with the development and maturation of erythroid cells. The expression of the blood group I antigen in erythrocytes is determined by isoform C.
Pathway: Protein modification; protein glycosylation.
Similarity: Belongs to the glycosyltransferase 14 family.
Subcellular Location: Golgi apparatus membrane; Single-pass type II membrane protein.
Tissue Specificity: In the adult, highly expressed in prostate and to a lesser extent in small intestine and colon. Barely detected in heart, brain, kidney and pancreas. No expression in placenta, lung, liver, skeletal muscle, spleen, thymus, testis, ovary and peripheral blood leukocytes. In fetus, highly expressed in brain and to a lesser extent in lung and kidney. Barely detected in liver.
KEGG pathways: Glycosphingolipid biosynthesis - lacto and neolacto series; Metabolic pathways
BioCyc pathways: terminal O-glycans residues modification
GO function: N-acetyllactosaminide beta-1,6-N-acetylglucosaminyltransferase activity (TAS)
GO process: glycosaminoglycan biosynthetic process (TAS); multicellular organismal development (TAS); protein glycosylation (IEA)
GO component: Golgi apparatus (IEA); integral component of membrane (IEA); membrane (TAS)
Domains: Glycosyl transferase, family 14

Together, these records describe GCNT2, glucosaminyl (N-acetyl) transferase 2, I-branching enzyme (I blood group) (Homo sapiens).